# C1b-C1c:*-C6a:C1a+C5a-C1a+C1c; C5a-C1c:*-*:C1b+C6a+O5a-C1c+C6a+O1a
KEGG reaction class RC00417 (atom-type changes at the reaction centre, the different atoms and the matched atoms)

[Substrate-product pairs]
* 2-Oxobutanoate / D-erythro-3-Methylmalate

[Reactions]
* 2-Oxobutanoate + CO2 + NADH + H+ <=> D-erythro-3-Methylmalate + NAD+ (R00994)

[Pathways]
* Valine, leucine and isoleucine biosynthesis (rn00290)
* C5-Branched dibasic acid metabolism (rn00660)
* Metabolic pathways (rn01100)
* 2-Oxocarboxylic acid metabolism (rn01210)
* Biosynthesis of amino acids (rn01230)

[Orthologs]
* 3-isopropylmalate dehydrogenase [EC:1.1.1.85] (K00052)
